ZNF576 (Homo sapiens): relations recorded in Comparative Toxicogenomics Database
Gene-to-gene relations here were derived automatically, often by joining two papers through a shared chemical. They need not mean that one gene acts on the other.

ZNF576 has its state changed by ABCC1 [PMID 12018890, 23052202, 26598702]; AQP9 [PMID 15336539, 16968895, 19100828, 23563754, 25953102, 26598702]; CSF3 [PMID 22940758, 26598702]; SLC2A1 [PMID 17064664, 26598702].
ZNF576 is affected by Arsenic Trioxide [PMID 26598702]; CGP 52608 [PMID 28238834]; N(alpha)-methyl-L-tryptophan [PMID 31054353]; Resveratrol [PMID 23557933]; copper(II) sulfate [PMID 19549813]; diazinon [PMID 22964155]; lead(0) [PMID 19921347]; quercetin [PMID 35688186]; urethane [PMID 28818685]; valproic acid [PMID 25979313].
ZNF576 is in a complex with RORA.